ModelSEED model template for Gram-positive bacteria, version 7. Each reaction is followed by the functional roles that bring it into a model.

2 H2O + O2 => 2 H2O2 (rxn00006; conditional)
  requires: Catalase (EC 1.11.1.6) OR Catalase KatE-intracellular protease (EC 1.11.1.6) OR Catalase KatE (EC 1.11.1.6) OR Catalase-peroxidase KatG (EC 1.11.1.21)
Tartrate => H2O + Oxaloacetate (rxn00245; conditional)
  requires: L(+)-tartrate dehydratase alpha subunit (EC 4.2.1.32) AND L(+)-tartrate dehydratase beta subunit (EC 4.2.1.32)
NAD + L-Malate <=> NADH + Oxaloacetate + H+ (rxn00248; conditional)
  requires: Malate dehydrogenase (EC 1.1.1.37), chloroplast precursor OR Malate dehydrogenase (EC 1.1.1.37), mitochondrial precursor OR Putative malate dehydrogenase (EC 1.1.1.37), similar to archaeal MJ1425 OR Malate dehydrogenase (EC 1.1.1.37)
H2O + Acetyl-CoA + Oxaloacetate => CoA + H+ + Citrate (rxn00256; conditional)
  requires: Citrate synthase, mitochondrial precursor (EC 2.3.3.1) OR Citrate synthase (si) (EC 2.3.3.1)
2 Acetyl-CoA <=> CoA + Acetoacetyl-CoA (rxn00178; conditional)
  requires: 3-ketoacyl-CoA thiolase [isoleucine degradation] (EC 2.3.1.16) OR 3-ketoacyl-CoA thiolase (EC 2.3.1.16) OR Acetyl-CoA acetyltransferase (EC 2.3.1.9) OR thiolase family protein OR Probable acetyl-CoA acetyltransferase FadA5 (EC 2.3.1.9) OR putative thiolase OR 3-ketoacyl-CoA thiolase OR acetyl-CoA acetyltransferase OR putative acyltransferase OR possible acetyl-CoA acetyltransferase
NADP + (R)-3-Hydroxybutanoyl-CoA <=> NADPH + H+ + Acetoacetyl-CoA (rxn01453; conditional)
  requires: Acetoacetyl-CoA reductase (EC 1.1.1.36) OR Acetoacetyl-CoA reductase (EC 1.1.1.36) of ethylmalonyl-CoA pathway
4-Hydroxy-2-oxoglutarate <=> Pyruvate + Glyoxalate (rxn00328; conditional)
  requires: 2-dehydro-3-deoxyphosphogluconate aldolase (EC 4.1.2.14) AND 4-Hydroxy-2-oxoglutarate aldolase (EC 4.1.3.16)
2 Glyoxalate + H+ => CO2 + Tartronate semialdehyde (rxn00010; conditional)
  requires: Glyoxylate carboligase (EC 4.1.1.47)
Hydroxypyruvate <=> Tartronate semialdehyde (rxn01015; conditional)
  requires: Hydroxypyruvate isomerase (EC 5.3.1.22)
NAD + Glycerate <=> NADH + H+ + Tartronate semialdehyde (rxn01280; conditional)
  requires: 2-hydroxy-3-oxopropionate reductase (EC 1.1.1.60)
NADP + Glycerate <=> NADPH + H+ + Tartronate semialdehyde (rxn01281; conditional)
  requires: 2-hydroxy-3-oxopropionate reductase (EC 1.1.1.60)
H2O + Acetyl-CoA + Glyoxalate => CoA + H+ + L-Malate (rxn00330; conditional)
  requires: Malate synthase (EC 2.3.3.9) OR Malate synthase G (EC 2.3.3.9)
NADPH + Glyoxalate + H+ => NADP + Glycolate (rxn00324; conditional)
  requires: Hydroxypyruvate reductase (EC 1.1.1.81) OR Glyoxylate reductase (EC 1.1.1.79) OR glyoxylate reductase (NADP+) (EC 1.1.1.79)
O2 + Glycolate => H2O2 + Glyoxalate (rxn00333; conditional)
  requires: Glycolate oxidase (EC 1.1.3.15) OR (Glycolate dehydrogenase (EC 1.1.99.14), subunit GlcD AND Predicted glycolate dehydrogenase, 2-subunit type (EC 1.1.99.14), iron-sulfur subunit GlcF)
H2O + O2 + Glyoxalate => H2O2 + H+ + Oxalate (rxn00325; conditional)
O2 + 2 H+ + Oxalate => 2 CO2 + H2O2 (rxn00204; conditional)
CO2 + 2-Hydroxy-3-oxoadipate <=> 2-Oxoglutarate + Glyoxalate + H+ (rxn00332; conditional)
NADP + CoA + Glyoxalate <=> NADPH + Oxalyl-CoA (rxn00326; conditional)
H+ + Oxalyl-CoA => CO2 + Formyl-CoA (rxn01395; conditional)
  requires: Oxalyl-CoA decarboxylase (EC 4.1.1.8)
H2O + Formyl-CoA => CoA + Formate + 2 H+ (rxn00372; conditional)
3-Oxalomalate <=> Oxaloacetate + Glyoxalate (rxn00334; conditional)
NADH + Glyoxalate + H+ => NAD + Glycolate (rxn00512; conditional)
  requires: Glyoxylate/hydroxypyruvate reductase A (EC 1.1.1.79) (EC 1.1.1.81) OR Glyoxylate reductase (EC 1.1.1.26)
Isocitrate => Succinate + Glyoxalate (rxn00336; conditional)
  requires: Isocitrate lyase (EC 4.1.3.1) OR Isocitrate lyase (EC 4.1.3.1), group III, Mycobacterial type ICL2
Glyoxalate + H+ + Propionyl-CoA <=> L-erythro-3-Methylmalyl-CoA (rxn00682; conditional)
  requires: Malyl-CoA lyase (EC 4.1.3.24) OR L-malyl-CoA/beta-methylmalyl-CoA lyase (EC 4.1.3.24) OR Beta-methylmalyl-CoA lyase (EC 4.1.3.-)
L-erythro-3-Methylmalyl-CoA <=> H2O + Mesaconyl-CoA (rxn03440; conditional)
ATP + Formate + H+ => ADP + Formyl phosphate (rxn00370; conditional)
NAD + Formate => NADH + CO2 (rxn00371; conditional)
  requires: Putative formate dehydrogenase oxidoreductase protein AND Formate dehydrogenase N gamma subunit (EC 1.2.1.2) AND Formate dehydrogenase related protein AND Formate dehydrogenase chain D (EC 1.2.1.2) AND Formate dehydrogenase O beta subunit (EC 1.2.1.2) AND Formate dehydrogenase O alpha subunit (EC 1.2.1.2) AND Anaerobic dehydrogenases, typically selenocysteine-containing AND Formate dehydrogenase N alpha subunit (EC 1.2.1.2) AND NAD-dependent formate dehydrogenase (EC 1.2.1.2) AND NAD-dependent formate dehydrogenase beta subunit AND Formate dehydrogenase N beta subunit (EC 1.2.1.2) AND Formate dehydrogenase O gamma subunit (EC 1.2.1.2) AND NAD-dependent formate dehydrogenase delta subunit AND NAD-dependent formate dehydrogenase alpha subunit AND NAD-dependent formate dehydrogenase gamma subunit
H2O + Formamide <=> NH3 + Formate (rxn00374; conditional)
  requires: Formamidase amiF (EC 3.5.1.49) OR Formamidase (EC 3.5.1.49)
H2O + N-Formyl-L-glutamate <=> L-Glutamate + Formate (rxn00375; conditional)
  requires: N-formylglutamate deformylase (EC 3.5.1.68) OR N-formylglutamate deformylase (EC 3.5.1.68) [alternative form]
ATP + NH3 + L-Glutamate => ADP + Phosphate + L-Glutamine + H+ (rxn00187; conditional)
  requires: Putative glutamine synthetase, Rickettsiales type (EC 6.3.1.2) OR Glutamine synthetase (EC 6.3.1.2) OR Glutamine synthetase, clostridia type (EC 6.3.1.2) OR Glutamine synthetase type III, GlnN (EC 6.3.1.2) OR Glutamine synthetase type I (EC 6.3.1.2) OR Glutamine synthetase type II, eukaryotic (EC 6.3.1.2) OR glutamine synthetase family protein OR Glutamine synthetase type III (EC 6.3.1.2)
H2O + N-Formyl-L-aspartate <=> L-Aspartate + Formate (rxn00376; conditional)
H2O + N-Formyl-L-methionine <=> Formate + L-Methionine (rxn00455; conditional)
Succinyl-CoA => L-methylmalonyl-CoA (rxn00602; conditional)
  requires: Methylmalonyl-CoA mutase (EC 5.4.99.2) AND Methylmalonyl-CoA mutase small subunit, MutA (EC 5.4.99.2) AND Methylmalonyl-CoA mutase large subunit, MutB (EC 5.4.99.2)
H+ + Succinyl-CoA + Oxalate <=> Succinate + Oxalyl-CoA (rxn01136; conditional)
ATP + CoA + Oxalate => PPi + AMP + Oxalyl-CoA (rxn01135; conditional)
H2O + 10-Formyltetrahydrofolate => Formate + H+ + Tetrahydrofolate (rxn00691; conditional)
  requires: Formyltetrahydrofolate deformylase (EC 3.5.1.10)
NAD + Glycine + Tetrahydrofolate => NADH + CO2 + NH3 + 5-10-Methylenetetrahydrofolate (rxn00908; conditional)
CoA + H+ + 3-Ethylmalate <=> H2O + Glyoxalate + Butyryl-CoA (rxn00876; conditional)
CoA + 2 H+ + 3-Propylmalate <=> H2O + Glyoxalate + Pentanoyl-CoA (rxn02178; conditional)
Malyl-CoA <=> Acetyl-CoA + Glyoxalate (rxn00331; conditional)
  requires: Malyl-CoA lyase (EC 4.1.3.24)
ATP + CoA + L-Malate => ADP + Phosphate + Malyl-CoA (rxn00934; conditional)
Citrate <=> H2O + cis-Aconitate (rxn00974; conditional)
  requires: Aconitate hydratase 2 (EC 4.2.1.3) OR Aconitate hydratase large subunit (EC 4.2.1.3) OR Aconitate hydratase small subunit (EC 4.2.1.3) OR Aconitate hydratase (EC 4.2.1.3) OR Aconitase family protein YbhJ
Isocitrate <=> H2O + cis-Aconitate (rxn01388; conditional)
  requires: Aconitate hydratase 2 (EC 4.2.1.3) OR Aconitate hydratase (EC 4.2.1.3) OR (Aconitate hydratase large subunit (EC 4.2.1.3) AND Aconitate hydratase small subunit (EC 4.2.1.3)) OR Aconitase family protein YbhJ
NAD + 1,2-Ethanediol <=> NADH + H+ + Glycolaldehyde (rxn01305; conditional)
H2O + NAD + Glycolaldehyde => NADH + 2 H+ + Glycolate (rxn00979; conditional)
  requires: Glycolaldehyde dehydrogenase (EC 1.2.1.21)
ATP + Propionyl-CoA + H2CO3 => ADP + Phosphate + H+ + D-methylmalonyl-CoA (rxn01355; conditional)
  requires: Propionyl-CoA carboxylase biotin-containing subunit (EC 6.4.1.3) AND Propionyl-CoA carboxylase carboxyl transferase subunit (EC 6.4.1.3) AND Propionyl-CoA carboxylase beta chain (EC 6.4.1.3) AND Propionyl-CoA carboxylase alpha chain (EC 6.4.1.3)
L-methylmalonyl-CoA <=> D-methylmalonyl-CoA (rxn01996; conditional)
  requires: Methylmalonyl-CoA epimerase (EC 5.1.99.1)
H2O + N-Formylkynurenine <=> Formate + H+ + L-Kynurenine (rxn01437; conditional)
  requires: Kynurenine formamidase, bacterial (EC 3.5.1.9) OR Kynurenine formamidase (EC 3.5.1.9)
H2O + DMF <=> Formate + (CH3)2NH (rxn01817; conditional)
Tartrate <=> meso-Tartrate (rxn01848; conditional)
  requires: tartrate epimerase (EC 5.1.2.5)
NAD + meso-Tartrate <=> NADH + H+ + Dihydroxyfumarate (rxn01846; conditional)
CO2 + Hydroxypyruvate <=> H+ + Dihydroxyfumarate (rxn01012; gapfilling)
H+ + Hydroxypyruvate => CO2 + Glycolaldehyde (rxn01014; conditional)
H2O + trans-2,3-Epoxysuccinate <=> meso-Tartrate (rxn01849; conditional)
NAD + meso-Tartrate <=> NADH + H+ + Oxaloglycolate (rxn01847; conditional)
  requires: Tartrate decarboxylase (EC 4.1.1.73) AND D-malic enzyme (EC 1.1.1.83)
NAD + CO2 + Glycerate <=> NADH + 2 H+ + Oxaloglycolate (rxn01283; conditional)
(R)-3-Hydroxybutanoyl-CoA <=> H2O + Crotonyl-CoA (rxn02168; conditional)
  requires: 3-hydroxybutyryl-CoA dehydratase (EC 4.2.1.55)
O2 + D-Ribulose 1,5-bisphosphate => 2 H+ + 3-Phosphoglycerate + 2-Phosphoglycolate (rxn02251; conditional)
H2O + 2-Phosphoglycolate => Phosphate + Glycolate (rxn00980; conditional)
  requires: Phosphoglycolate phosphatase (EC 3.1.3.18) OR Similar to phosphoglycolate phosphatase, clustered with ubiquinone biosynthesis SAM-dependent O-methyltransferase OR Similar to phosphoglycolate phosphatase, clustered with ribosomal large subunit pseudouridine synthase C OR Phosphoglycolate phosphatase, archaeal type (EC 3.1.3.18)
NAD + Tartrate <=> NADH + H+ + Oxaloglycolate (rxn04143; conditional)
  requires: Tartrate decarboxylase (EC 4.1.1.73) AND D-malic enzyme (EC 1.1.1.83)
NADP + CO2 + Glycerate <=> NADPH + 2 H+ + Oxaloglycolate (rxn01284; conditional)
H+ + Oxalate => CO2 + Formate (rxn00373; conditional)
H+ + Dihydroxyfumarate => CO2 + Tartronate semialdehyde (rxn02242; conditional)
Dihydroxyfumarate <=> Oxaloglycolate (rxn02243; gapfilling)
2 L-Glutamate + 2 Oxidizedferredoxin <=> 2-Oxoglutarate + L-Glutamine + 2 H+ + 2 Reducedferredoxin (rxn12822; conditional)
  requires: Ferredoxin-dependent glutamate synthase (EC 1.4.7.1)

The pathway above is Glyoxylate and dicarboxylate metabolism.